Pathway figure: Acute phase canonical pathway and corresponding acute phase reactants identified as significant for interaction effect
Paper: Human Biomarker Discovery and Predictive Models for Disease Progression for Idiopathic Pneumonia Syndrome Following Allogeneic Stem Cell Transplantation. Daniela M. Schlatzer, et al. Mol Cell Proteomics. 2012 Jun;11(6):M111.015479. PMC3433920, F4
Automatic matches of the figure's words to Homo sapiens gene names (unchecked): STAT3, MTOR, CRP, FGA, C3, LBP, SERPINA3, CFB, APOH, TTR, AHSG, APOA1, SERPINA4, SERPING1, CP, APCS, SERPIND1, SERPINC1, C9, HRG

Caption: The acute phase canonical pathway and corresponding acute phase reactants identified as significant for interaction effect. Proteins highlighted in green correspond to a decrease in abundance and proteins highlighted in red correspond to an increase in abundance.
